Organism: Homo sapiens
Modification: demethylation

Substrates and sites (the sources may list a subunit or partner of the modifying enzyme):
1. H3-3B: Lys10 [SIGNOR; PMID 16603237]
2. H3-4: Lys10 [SIGNOR; PMID 16603237]
3. H3C3: Lys10 [SIGNOR; PMID 16603237]

Enzyme: KDM3B
Protein name: Lysine-specific demethylase 3B